Reaction: 3-oxo-24-ethyl-26-al-cholest-4-ene (MNXM10078) + NADH (MNXM10) + H(+) (MNXM1) = 3-oxo-24-ethyl-26-hydroxy-cholest-4-ene (MNXM10079) + NAD(+) (MNXM8)
Mass and charge balanced.
Compounds:
- 3-oxo-24-ethyl-26-al-cholest-4-ene (MNXM10078; metacycM:CPD-13798), C29H46O2, charge 0, SMILES CC[C@H](CC[C@@H](C)[C@H]1CC[C@H]2[C@@H]3CCC4=CC(=O)CC[C@]4(C)[C@H]3CC[C@]12C)C(C)C=O
- NADH (MNXM10; chebi:57945), C21H27N7O14P2, charge -2, SMILES NC(=O)C1=CN([C@@H]2O[C@H](COP(=O)([O-])OP(=O)([O-])OC[C@H]3O[C@@H](N4C=NC5=C4N=CN=C5N)[C@H](O)[C@@H]3O)[C@@H](O)[C@H]2O)C=CC1
- H(+) (MNXM1; mnx:PROTON), H, charge 1, SMILES [H+]
- 3-oxo-24-ethyl-26-hydroxy-cholest-4-ene (MNXM10079; metacycM:CPD-13796), C29H48O2, charge 0, SMILES CC[C@H](CC[C@@H](C)[C@H]1CC[C@H]2[C@@H]3CCC4=CC(=O)CC[C@]4(C)[C@H]3CC[C@]12C)C(C)CO
- NAD(+) (MNXM8; chebi:57540), C21H26N7O14P2, charge -1, SMILES NC(=O)C1=CC=C[N+]([C@@H]2O[C@H](COP(=O)([O-])OP(=O)([O-])OC[C@H]3O[C@@H](N4C=NC5=C4N=CN=C5N)[C@H](O)[C@@H]3O)[C@@H](O)[C@H]2O)=C1

The same reaction in each source database:
- MetaCyc: 3-oxo-24-ethyl-26-hydroxy-cholest-4-ene + NAD+ => 3-oxo-24-ethyl-26-al-cholest-4-ene + NADH + H+
- ModelSEED: NAD + 3-oxo-24-ethyl-26-hydroxy-cholest-4-ene = NADH + H+ + 3-oxo-24-ethyl-26-al-cholest-4-ene

Names: 3-oxo-24-ethyl-26-hydroxy-cholest-4-ene dehydrogenase; RXN-12787.c
EC numbers: 1.1.1; 1.1.1.-
Source identifiers: MetaCyc RXN-12787, ModelSEED rxn23182
MetaNetX MNXR117752
